Protein: Stxbp4 (syntaxin binding protein 4)
Species: Mus musculus
Database: PhosphoSitePlus regulatory sites
Protein type: Vesicle
UniProt: Q9WV89

Modified sites with a known effect (1):
- S99 phosphorylation: RAKLRSEsPWEIAFI | function: molecular association, regulation | protein binding: STX4 (disrupted); GLUT4 (disrupted) | note: Insulin induced Glut 4 translocation to the plasma membrane. | PMID 15753124; 17336927
